Poolman2009_GS_Metabolism_Arabidopsis (BioModels MODEL3618435756) (part 3 of 5)

Publication: PMID 19755544

This is the full scale model of the Arabidopsis metabolic network described in the article:
A Genome-scale Metabolic Model of Arabidopsis thaliana and Some of its Properties.
Poolman MG, Miguet L, Sweetlove LJ and Fell DA. Plant Physiol. 2009 Sep 15. [Epub ahead of print] PMID: 19755544 , doi: 10.1104/pp.109.141267
Abstract:
We describe the construction and analysis of a genome-scale metabolic model of Arabidopsis thaliana primarily derived from the annotations in the Aracyc database. We used techniques based on Linear Programming to demonstrate that: 1) the model is capable of producing biomass components (amino-acids, nucleotides, lipid, starch and cellulose) in the proportion observed experimentally in a heterotrophic suspension culture ; 2) That, approximately, only 15 % of the available reactions are needed for this purpose and that the size of this network is comparable to estimates of minimal network size for other organisms ; 3) That reactions may be grouped according to the changes in flux resulting from a hypothetical stimulus (in this case demand for ATP), and that this allows the identification of potential metabolic modules ; 4) That total ATP demand for growth and maintenance can be inferred, and that this is consistent with previous estimates in prokaryotes and yeast.

224. CARBPSYN-RXN: GLN + HCO3 + 2 ATP => 2 ADP + CARBAMOYL-P + Pi + GLT
225. CARNCOARACE-RXN: D-CARNITINYL-COA <=> L-CARNITINYL-COA
226. CARNRACE-RXN: D-CARNITINE <=> CARNITINE
227. CDPKIN-RXN: CDP + ATP <=> CTP + ADP
228. CELLULOSE-SYNTHASE-(GDP-FORMING)-RXN: GDP-D-GLUCOSE => GDP + 1-4-beta-D-Glucan
229. CELLULOSE-SYNTHASE-(UDP-FORMING)-RXN: UDP-GLUCOSE => UDP + 1-4-beta-D-Glucan
230. CHLOROPHYLLASE-RXN: CHLOROPHYLL => PHYTOL + CHLOROPHYLLIDE
231. CHOLINE-KINASE-RXN: ATP + CHOLINE => PHOSPHORYL-CHOLINE + ADP
232. CHORISMATE-SYNTHASE-RXN: 3-ENOLPYRUVYL-SHIKIMATE-5P => Pi + CHORISMATE
233. CHORISMATEMUT-RXN: CHORISMATE <=> PREPHENATE
234. CINNAMOYL-COA-REDUCTASE-RXN: CO-A + NADP + CINNAMALDEHYDE <=> NADPH + CINNAMOYL-COA
235. CINNAMYL-ALCOHOL-DEHYDROGENASE-RXN: CINNAMYL-ALC + NADP => NADPH + CINNAMALDEHYDE
236. CITRULLINASE-RXN: L-CITRULLINE => L-ORNITHINE + AMMONIA + CARBON-DIOXIDE
237. CITSYN-RXN: OXALACETIC_ACID + ACETYL-COA => CO-A + CIT
238. CMPKI-RXN: ATP + CMP <=> CDP + ADP
239. CMP_tx: x_CMP <=> CMP
240. CO2_tx: x_CO2 <=> CARBON-DIOXIDE
241. COENZYME-F420-HYDROGENASE-RXN: HYDROGEN-MOLECULE + OX-COENZYME-F420 => RED-COENZYME-F420
242. CONIFERIN-BETA-GLUCOSIDASE-RXN: CPD-1777 => GLC + CONIFERYL-ALCOHOL
243. CPM-KDOSYNTH-RXN: CTP + KDO => PPI + CMP-KDO
244. CTPSYN-RXN: UTP + ATP + AMMONIA <=> CTP + ADP + Pi
245. CYCLOARTENOL-SYNTHASE-RXN: EPOXYSQUALENE <=> CYCLOARTENOL
246. CYCLOEUCALENOL-CYCLOISOMERASE-RXN: CYCLOEUCALENOL <=> OBTUSIFOLIOL
247. CYCLOHEXADIENYL-DEHYDROGENASE-RXN: NAD + CPD-659 => TYR + NADH + CARBON-DIOXIDE
248. CYSPH-RXN: CYS + O-PHOSPHO-L-HOMOSERINE => Pi + L-CYSTATHIONINE
249. CYSSYNMULTI-RXN: SER + HS + ACETYL-COA => CYS + CO-A + ACET
250. CYSTAGLY-RXN: L-CYSTATHIONINE => CYS + 2-OXOBUTANOATE + AMMONIA
251. CYSTATHIONINE-BETA-LYASE-RXN: L-CYSTATHIONINE => HOMO-CYS + PYRUVATE + AMMONIA
252. CYSTATHIONINE-BETA-SYNTHASE-RXN: HOMO-CYS + SER => L-CYSTATHIONINE
253. CYS_tx: x_CYS <=> CYS
254. CYTIDEAM-RXN: DEOXYCYTIDINE => DEOXYURIDINE + AMMONIA
255. CYTIDEAM2-RXN: CYTIDINE => AMMONIA + URIDINE
256. CYTOCHROME-C-OXIDASE-RXN: 4 Cytochromes-C-Reduced + OXYGEN-MOLECULE => 4 Cytochromes-C
257. Cell_tx: x_Cellulose <=> 1-4-beta-D-Glucan
258. CisAconEquiv: CisAconitate <=> CIS-ACONITATE
259. CitEquiv: Citrate <=> CIT
260. CitSynth: WATER + OxalAc + AcCoA <=> CoA + Citrate
261. Complex_I: NADH_mit + Q + 5 Proton_mit => QH2 + NAD_mit + 4 PROTON
262. Complex_II: Q + Suc => QH2 + Fum
263. Complex_III: QH2 + 2 Cyt_ox + 2 Proton_mit => 4 PROTON + 2 Cyt_red + Q
264. Complex_IV: 4 Cyt_red + OXYGEN-MOLECULE + 8 Proton_mit => 4 PROTON + 2 WATER + 4 Cyt_ox
265. Complex_V: 4 PROTON + Pi + ADP => ATP + 4 Proton_mit
266. ConOL_tx: x_ConOL <=> CONIFERYL-ALCOHOL
267. CoumOL_tx: x_CoumOL <=> COUMARYL-ALCOHOL
268. D-LACTATE-DEHYDROGENASE-(CYTOCHROME)-RXN: D-LACTATE + 2 Cytochromes-C <=> 2 Cytochromes-C-Reduced + PYRUVATE
269. D-PPENTOMUT-RXN: DEOXY-RIBOSE-1P => DEOXY-RIBOSE-5P
270. DADPKIN-RXN: ATP + DADP <=> DATP + ADP
271. DAHPSYN-RXN: PHOSPHO-ENOL-PYRUVATE + ERYTHROSE-4P => Pi + 3-DEOXY-D-ARABINO-HEPTULOSONATE-7-P
272. DALADALALIG-RXN: 2 D-ALANINE + ATP => D-ALA-D-ALA + Pi + ADP
273. DAPASYN-RXN: S-ADENOSYLMETHIONINE + 8-AMINO-7-OXONONANOATE => S-ADENOSYL-4-METHYLTHIO-2-OXOBUTANOATE + DIAMINONONANOATE
274. DARAB5PISOM-RXN: ARABINOSE-5P <=> RIBULOSE-5P
275. DCDPKIN-RXN: ATP + DCDP <=> DCTP + ADP
276. DCTP-DEAM-RXN: DCTP => DUTP + AMMONIA
277. DCYSDESULF-RXN: D-CYSTEINE => HS + PYRUVATE + AMMONIA
278. DECAPCISTRANSFER-RXN: delta(3)-isopentenyl-pp + T-POLY-C-DECAPRENYL-DIPHOSPHATE => PPI + T-POLY-C-UNDECAPRENYL-DIPHOSPHATE
279. DEOXYRIBOSE-P-ALD-RXN: DEOXY-RIBOSE-5P => ACETALD + GAP
280. DEPHOSPHOCOAKIN-RXN: ATP + DEPHOSPHO-COA => CO-A + ADP
281. DETHIOBIOTIN-SYN-RXN: CARBON-DIOXIDE + ATP + DIAMINONONANOATE => ADP + DETHIOBIOTIN + Pi
282. DGDPKIN-RXN: DGDP + ATP <=> DGTP + ADP
283. DHS-PHOSPHATASE-RXN: DIHYDRO-SPHINGOSINE + ATP => CPD-649 + ADP
284. DIAMINOPIMDECARB-RXN: MESO-DIAMINOPIMELATE => CARBON-DIOXIDE + LYS
285. DIAMINOPIMEPIM-RXN: LL-DIAMINOPIMELATE <=> MESO-DIAMINOPIMELATE
286. DIHYDLIPOXN-RXN: NAD + DIHYDROLIPOAMIDE => LIPOAMIDE + NADH
287. DIHYDRODIPICSYN-RXN: PYRUVATE + L-ASPARTATE-SEMIALDEHYDE => 2,3-dihydrodipicolinate
288. DIHYDROFOLATEREDUCT-RXN: NADP + THF <=> NADPH + DIHYDROFOLATE
289. DIHYDROFOLATESYNTH-RXN: 7,8-dihydropteroate + ATP + GLT => DIHYDROFOLATE + ADP + Pi
290. DIHYDROKAEMPFEROL-4-REDUCTASE-RXN: NADPH + DIHYDROKAEMPFEROL-CMPD => NADP + LEUCOPELARGONIDIN-CMPD
291. DIHYDRONEOPTERIN-MONO-P-DEPHOS-RXN: DIHYDRONEOPTERIN-P => DIHYDRO-NEO-PTERIN + Pi
292. DIHYDROOROT-RXN: DI-H-OROTATE <=> CARBAMYUL-L-ASPARTATE
293. DIHYDROOROTOX-RXN: OXYGEN-MOLECULE + DI-H-OROTATE => OROTATE + HYDROGEN-PEROXIDE
294. DIHYDROPICRED-RXN-(NAD): DELTA{1}-PIPERIDEINE-2-6-DICARBOXYLATE + NAD <=> 2,3-dihydrodipicolinate + NADH
295. DIHYDROPICRED-RXN-(NADP): NADP + DELTA{1}-PIPERIDEINE-2-6-DICARBOXYLATE <=> NADPH + 2,3-dihydrodipicolinate
296. DIHYDROPYRIMIDINASE-RXN: DI-H-URACIL <=> 3-UREIDO-PROPIONATE
297. DIHYDROXYISOVALDEHYDRAT-RXN: DIOH-ISOVALERATE <=> 2-KETO-ISOVALERATE
298. DIHYDROXYMETVALDEHYDRAT-RXN: 1-KETO-2-METHYLVALERATE <=> 2-KETO-3-METHYL-VALERATE
299. DIMETHUROPORDEHYDROG-RXN: DIHYDROSIROHYDROCHLORIN + NAD => SIROHYDROCHLORIN + NADH
300. DIOHBUTANONEPSYN-RXN: RIBULOSE-5P => FORMATE + DIHYDROXY-BUTANONE-P
301. DIPHOSPHOMEVALONTE-DECARBOXYLASE-RXN: CPD-641 + ATP => ADP + CARBON-DIOXIDE + delta(3)-isopentenyl-pp + Pi
302. DIPHTHINE-SYNTHASE-RXN: 2-3-CARBOXY-3-AMINOPROPYL-L-HISTIDINE + S-ADENOSYLMETHIONINE => ADENOSYL-HOMO-CYS + 2-3-CARBOXY-3-METHYLAMMONIOPROPYL-L-
303. DLACTDEHYDROGNAD-RXN: D-LACTATE + NAD <=> NADH + PYRUVATE
304. DMK-RXN: OCTAPRENYL-DIPHOSPHATE + DIHYDROXYNAPHTHOATE => DEMETHYLMENAQUINONE + PPI + CARBON-DIOXIDE
305. DOLICHOL-KINASE-RXN: CTP + DOLICHOL => CDP + DOLICHOLP
306. DOPAMINE-BETA-MONOOXYGENASE-RXN: OXYGEN-MOLECULE + DOPAMINE + ASCORBATE => L-DEHYDRO-ASCORBATE + NOREPINEPHRINE
307. DTDPDEHYDRHAMEPIM-RXN: DTDP-DEOH-DEOXY-GLUCOSE <=> DTDP-DEOH-DEOXY-MANNOSE
308. DTDPDEHYRHAMREDUCT-RXN: NADP + DTDP-RHAMNOSE => NADPH + DTDP-DEOH-DEOXY-MANNOSE
309. DTDPGLUCDEHYDRAT-RXN: DTDP-D-GLUCOSE <=> DTDP-DEOH-DEOXY-GLUCOSE
310. DTDPKIN-RXN: TDP + ATP <=> TTP + ADP
311. DTMPKI-RXN: TMP + ATP => TDP + ADP
312. DUDPKIN-RXN: ATP + DUDP <=> DUTP + ADP
313. DUTP-PYROP-RXN: DUTP => PPI + DUMP
314. DXPREDISOM-RXN: NADP + 2-C-METHYL-D-ERYTHRITOL-4-PHOSPHATE => NADPH + DEOXYXYLULOSE-5P
315. DXS-RXN: PYRUVATE + GAP => DEOXYXYLULOSE-5P + CARBON-DIOXIDE
316. ETHANOLAMINE-KINASE-RXN: ETHANOL-AMINE + ATP <=> ADP + PHOSPHORYL-ETHANOLAMINE
317. ETHYL-RXN: OXYGEN-MOLECULE + CPD-68 + ASCORBATE => L-DEHYDRO-ASCORBATE + HCN + CARBON-DIOXIDE + ETHYLENE-CMPD
318. F16ALDOLASE-RXN: FRUCTOSE-16-DIPHOSPHATE <=> DIHYDROXY-ACETONE-PHOSPHATE + GAP
319. F16BDEPHOS-RXN: FRUCTOSE-16-DIPHOSPHATE => FRUCTOSE-6P + Pi
320. FADSYN-RXN: FMN + ATP => PPI + FAD
321. FARNESYLTRANSTRANSFERASE-RXN: delta(3)-isopentenyl-pp + FARNESYL-PP <=> PPI + GERANYLGERANYL-PP
322. FA_Synth: 8 ACETYL-COA + 14 NADPH + 7 ATP <=> 7 Pi + 7 ADP + PALMITATE + 8 CO-A + 14 NADP
323. FERRIC-CHELATE-REDUCTASE-RXN: 2 FE+2 + NAD => NADH + 2 FE+3
324. FGAMSYN-RXN: GLN + 5-P-RIBOSYL-N-FORMYLGLYCINEAMIDE + ATP <=> ADP + 5-PHOSPHORIBOSYL-N-FORMYLGLYCINEAMIDINE + Pi + GLT
325. FMNREDUCT-RXN-(NAD): FMNH2 + NAD <=> FMN + NADH
326. FMNREDUCT-RXN-(NADP): NADP + FMNH2 <=> NADPH + FMN
327. FORMALDEHYDE-DEHYDROGENASE-RXN: FORMALDEHYDE + NAD <=> FORMATE + NADH
328. FORMAMIDASE-RXN: FORMAMIDE => FORMATE + AMMONIA
329. FORMATE-DEHYDROGENASE-(NADP+)-RXN: FORMATE + NADP => NADPH + CARBON-DIOXIDE
330. FORMATETHFLIG-RXN: FORMATE + ATP + THF => 10-FORMYL-THF + ADP + Pi
331. FORMYLTHFDEFORMYL-RXN: 10-FORMYL-THF => THF + FORMATE
332. FPPSYN-RXN: delta(3)-isopentenyl-pp + GERANYL-PP => PPI + FARNESYL-PP
333. FRUCTOKINASE-RXN: FRU + ATP => FRUCTOSE-6P + ADP
334. FUC4NACTRANS-RXN: TDP-FUC4NAC + C55-PP-GLCNAC-MANNACA => TDP + C55-PP-GLCNAC-MANNACA-FUC4NAC
335. FUCOKINASE-RXN: L-FUCOSE + ATP => CPD-488 + ADP
336. FUMARYLACETOACETASE-RXN: 4-FUMARYL-ACETOACETATE <=> FUM + 3-KETOBUTYRATE
337. FumEquiv: Fum <=> FUM
338. Fumarase: WATER + Fum <=> Mal
339. GABATRANSAM-RXN: 4-AMINO-BUTYRATE + 2-KETOGLUTARATE => GLT + SUCC-S-ALD
340. GALACTOKIN-RXN: ATP + D-Galactose => GALACTOSE-1P + ADP
341. GALACTONOLACTONE-DEHYDROGENASE-RXN: CPD-330 + 2 Cytochromes-C => 2 Cytochromes-C-Reduced + ASCORBATE
342. GALACTURIDYLYLTRANS-RXN: UDP-GLUCOSE + GALACTOSE-1P <=> UDP-GALACTOSE + GLC-1-P
343. GALACTURONOKINASE-RXN: D-GALACTURONATE + ATP => CPD-501 + ADP
344. GAPOXNPHOSPHN-RXN: Pi + NAD + GAP => DPG + NADH
345. GART-RXN: 5-PHOSPHO-RIBOSYL-GLYCINEAMIDE + 10-FORMYL-THF => THF + 5-P-RIBOSYL-N-FORMYLGLYCINEAMIDE
346. GARTRANSFORMYL2-RXN: FORMATE + ATP + 5-PHOSPHO-RIBOSYL-GLYCINEAMIDE => ADP + 5-P-RIBOSYL-N-FORMYLGLYCINEAMIDE + Pi
347. GCVMULTI-RXN: NAD + GLY + THF => METHYLENE-THF + NADH + CARBON-DIOXIDE + AMMONIA
348. GDPKIN-RXN: GDP + ATP <=> GTP + ADP
349. GDPMANDEHYDRA-RXN: GDP-MANNOSE <=> GDP-4-DEHYDRO-6-DEOXY-D-MANNOSE
350. GKI-RXN: ATP + GLYCERATE => 2-PG + ADP
351. GLC_tx: x_GLC => GLC
352. GLN_tx: x_GLN <=> GLN
353. GLT_tx: x_GLT <=> GLT
354. GLU6PDEHYDROG-RXN: NADP + GLC-6-P => NADPH + D-6-P-GLUCONO-DELTA-LACTONE
355. GLUC1PADENYLTRANS-RXN: GLC-1-P + ATP => PPI + ADP-D-GLUCOSE
356. GLUC1PURIDYLTRANS-RXN: UTP + GLC-1-P <=> UDP-GLUCOSE + PPI
357. GLUCISOM-RXN: GLC <=> FRU
358. GLUCOKIN-RXN: GLC + ATP => ADP + GLC-6-P
359. GLUCONOKIN-RXN: ATP + GLUCONATE => CPD-2961 + ADP
360. GLUCOSAMINEPNACETYLTRANS-RXN: D-GLUCOSAMINE-6-P + ACETYL-COA => CO-A + N-ACETYL-D-GLUCOSAMINE-6-P
361. GLUCOSE-6-PHOSPHATE-1-EPIMERASE-RXN: ALPHA-GLC-6-P <=> GLC-6-P
362. GLUCURONOKINASE-RXN: GLUCURONATE + ATP <=> ADP + CPD-510
363. GLUTACONYL-COA-DECARBOXYLASE-RXN: GLUTACONYL-COA <=> CROTONYL-COA + CARBON-DIOXIDE
364. GLUTAMATE-DEHYDROGENASE-(NAD(P)+)-RXN-(NAD): GLT + NAD <=> NADH + 2-KETOGLUTARATE + AMMONIA
365. GLUTAMATE-DEHYDROGENASE-(NAD(P)+)-RXN-(NADP): NADP + GLT <=> NADPH + AMMONIA + 2-KETOGLUTARATE
366. GLUTAMATE-DEHYDROGENASE-RXN: NADH + 2-KETOGLUTARATE + AMMONIA => GLT + NAD
367. GLUTAMATE-N-ACETYLTRANSFERASE-RXN: GLT + N-ALPHA-ACETYLORNITHINE <=> ACETYL-GLU + L-ORNITHINE
368. GLUTAMATE-SYNTHASE-(FERREDOXIN)-RXN: 2 Oxidized-ferredoxins + 2 GLT => GLN + 2-KETOGLUTARATE + 2 Reduced-ferredoxins
369. GLUTAMATE-SYNTHASE-(NADH)-RXN: 2 GLT + NAD => GLN + NADH + 2-KETOGLUTARATE
370. GLUTAMIDOTRANS-RXN: GLN + PHOSPHORIBULOSYL-FORMIMINO-AICAR-P => D-ERYTHRO-IMIDAZOLE-GLYCEROL-P + GLT + AICAR
371. GLUTAMIN-RXN: GLN => GLT + AMMONIA
372. GLUTAMINESYN-RXN: ATP + GLT + AMMONIA => GLN + ADP + Pi
373. GLUTARYL-COA-DEHYDROG-RXN: GLUTARYL-COA + FAD <=> GLUTACONYL-COA + FADH2
374. GLUTATHIONE-PEROXIDASE-RXN: 2 GLUTATHIONE + HYDROGEN-PEROXIDE => OXIDIZED-GLUTATHIONE
375. GLUTATHIONE-REDUCT-NADPH-RXN: NADP + 2 GLUTATHIONE => NADPH + OXIDIZED-GLUTATHIONE
376. GLUTATHIONE-SYN-RXN: GLY + L-GAMMA-GLUTAMYLCYSTEINE + ATP => GLUTATHIONE + ADP + Pi
377. GLUTCYSLIG-RXN: CYS + ATP + GLT => ADP + L-GAMMA-GLUTAMYLCYSTEINE + Pi
378. GLUTDECARBOX-RXN: GLT => 4-AMINO-BUTYRATE + CARBON-DIOXIDE
379. GLUTKIN-RXN: GLT + ATP <=> L-GLUTAMATE-5-P + ADP
380. GLUTSEMIALDEHYDROG-RXN: L-GLUTAMATE_GAMMA-SEMIALDEHYDE + NADP + Pi <=> NADPH + L-GLUTAMATE-5-P
381. GLY3KIN-RXN: ATP + GLYCERATE => G3P + ADP
382. GLYC3PDEHYDROG-RXN: UBIQUINONE-8 + GLYCEROL-3P <=> DIHYDROXY-ACETONE-PHOSPHATE + UBIQUINOL-8
383. GLYCERATE-DEHYDROGENASE-RXN: GLYCERATE + NAD => NADH + OH-PYR
384. GLYCEROL-KIN-RXN: ATP + GLYCEROL => GLYCEROL-3P + ADP
385. GLYCERONE-KINASE-RXN: DIHYDROXYACETONE + ATP => DIHYDROXY-ACETONE-PHOSPHATE + ADP
386. GLYCINE-AMINOTRANSFERASE-RXN: GLY + 2-KETOGLUTARATE <=> GLT + GLYOX
387. GLYCOGENSYN-RXN: ADP-D-GLUCOSE => 1-4-alpha-D-Glucan + ADP
388. GLYCOLALD-DEHYDROG-RXN: GLYCOLALDEHYDE + NAD => GLYCOLLATE + NADH
389. GLYOHMETRANS-RXN: METHYLENE-THF + GLY => SER + THF
390. GLYOXI-RXN: S-LACTOYL-GLUTATHIONE => GLUTATHIONE + METHYL-GLYOXAL
391. GLYOXII-RXN: S-LACTOYL-GLUTATHIONE => GLUTATHIONE + D-LACTATE
392. GLYRIBONUCSYN-RXN: 5-P-BETA-D-RIBOSYL-AMINE + GLY + ATP <=> ADP + Pi + 5-PHOSPHO-RIBOSYL-GLYCINEAMIDE
393. GLY_tx: x_GLY <=> GLY
394. GMKALT-RXN: DGMP + ATP <=> DGDP + ADP
395. GMP-SYN-GLUT-RXN: GLN + ATP + XANTHOSINE-5-PHOSPHATE => PPI + AMP + GMP + GLT
396. GMP-SYN-NH3-RXN: AMMONIA + ATP + XANTHOSINE-5-PHOSPHATE => PPI + AMP + GMP
397. GMP_tx: x_GMP <=> GMP
398. GPH-RXN: CPD-67 => GLYCOLLATE + Pi
399. GPPSYN-RXN: CPD-4211 + delta(3)-isopentenyl-pp => PPI + GERANYL-PP
400. GSAAMINOTRANS-RXN: GLUTAMATE-1-SEMIALDEHYDE <=> 5-AMINO-LEVULINATE
401. GST-RXN: 1-CHLORO-24-DINITROBENZENE + GLUTATHIONE => S-24-DINITROPHENYLGLUTATHIONE + HCL
402. GTP-CYCLOHYDRO-I-RXN: GTP => FORMATE + DIHYDRONEOPTERIN-P3
403. GTP-CYCLOHYDRO-II-RXN: GTP => FORMATE + PPI + DIAMINO-OH-PHOSPHORIBOSYLAMINO-PYR
404. GUANINE-DEAMINASE-RXN: GUANINE => AMMONIA + XANTHINE
405. GUANOSINE-DEAMINASE-RXN: GUANOSINE => XANTHOSINE + AMMONIA
406. GUANOSINEKIN-RXN: GUANOSINE + ATP => GMP + ADP
407. GUANPRIBOSYLTRAN-RXN: GUANINE + PRPP => PPI + GMP
408. GUANYL-KIN-RXN: GMP + ATP => GDP + ADP
409. H2NEOPTERINALDOL-RXN: DIHYDRO-NEO-PTERIN => AMINO-OH-HYDROXYMETHYL-DIHYDROPTERIDINE + GLYCOLALDEHYDE
410. H2NEOPTERINP3PYROPHOSPHOHYDRO-RXN: DIHYDRONEOPTERIN-P3 => DIHYDRONEOPTERIN-P + PPI
411. H2PTERIDINEPYROPHOSPHOKIN-RXN: AMINO-OH-HYDROXYMETHYL-DIHYDROPTERIDINE + ATP => AMP + DIHYDROPTERIN-CH2OH-PP
412. H2PTEROATESYNTH-RXN: P-AMINO-BENZOATE + DIHYDROPTERIN-CH2OH-PP => PPI + 7,8-dihydropteroate
413. HEMEOSYN-RXN: PROTOHEME + FARNESYL-PP => PPI + HEME_O
414. HEMN-RXN: 2 S-ADENOSYLMETHIONINE + COPROPORPHYRINOGEN_III <=> PROTOPORPHYRINOGEN + 2 CARBON-DIOXIDE + 2 MET + 2 CH33ADO
415. HISTALDEHYD-RXN: NAD + HISTIDINAL => NADH + HIS
416. HISTAMINOTRANS-RXN: IMIDAZOLE-ACETOL-P + GLT <=> 2-KETOGLUTARATE + L-HISTIDINOL-P
417. HISTCYCLOHYD-RXN: PHOSPHORIBOSYL-AMP <=> PHOSPHORIBOSYL-FORMIMINO-AICAR-P
418. HISTIDPHOS-RXN: L-HISTIDINOL-P => HISTIDINOL + Pi
419. HISTOLDEHYD-RXN: HISTIDINOL + NAD => NADH + HISTIDINAL
420. HISTPRATPHYD-RXN: PHOSPHORIBOSYL-ATP => PPI + PHOSPHORIBOSYL-AMP
421. HIS_tx: x_HIS <=> HIS
422. HOMOCYSMET-RXN: CPD-1302 + HOMO-CYS => MET + CPD-1301
423. HOMOCYSMETB12-RXN: HOMO-CYS + 5-METHYL-THF => THF + MET
424. HOMOCYSTEINE-S-METHYLTRANSFERASE-RXN: HOMO-CYS + S-ADENOSYLMETHIONINE <=> MET + ADENOSYL-HOMO-CYS
425. HOMOGENTISATE-1,2-DIOXYGENASE-RXN: OXYGEN-MOLECULE + HOMOGENTISATE <=> 4-MALEYL-ACETOACETATE
426. HOMOSERDEHYDROG-RXN-(NAD): HOMO-SER + NAD <=> NADH + L-ASPARTATE-SEMIALDEHYDE
427. HOMOSERDEHYDROG-RXN-(NADP): NADP + HOMO-SER <=> NADPH + L-ASPARTATE-SEMIALDEHYDE
428. HOMOSERKIN-RXN: HOMO-SER + ATP => O-PHOSPHO-L-HOMOSERINE + ADP
429. HYDROHEX-RXN: 13-HYDROPEROXYOCTADECA-911-DIENOATE => HEXANAL + 12-OXO-CIS-9-DODECENOATE
430. HYDROPEROXIDE-DEHYDRATASE-RXN: CPD-59 <=> EPOXYOCTA-CPD
431. HYDROXYMETHYLGLUTARYL-COA-LYASE-RXN: 3-HYDROXY-3-METHYL-GLUTARYL-COA <=> ACETYL-COA + 3-KETOBUTYRATE
432. HYDROXYMETHYLGLUTARYL-COA-SYNTHASE-RXN: ACETOACETYL-COA + ACETYL-COA => CO-A + 3-HYDROXY-3-METHYL-GLUTARYL-COA
433. HYDROXYPRODEHYDROG-RXN: L-4-HYDROXY-PROLINE + FAD => FADH2 + PYRROLINE-HYDROXY-CARBOXYLATE
434. HYDROXYPYRROLINEDEH-RXN: PYRROLINE-HYDROXY-CARBOXYLATE + NAD => L-ERYTHRO-4-HYDROXY-GLUTAMATE + NADH
435. HYDROXYPYRUVATE-REDUCTASE-RXN-(NADP): NADP + GLYCERATE <=> NADPH + OH-PYR
436. HYPOXANPRIBOSYLTRAN-RXN: IMP + PPI => PRPP + HYPOXANTHINE
437. ICOSANOYL-COA-SYNTHASE-RXN-(NAD): MALONYL-COA + 2 NADH + STEAROYL-COA <=> 2 NAD + CARBON-DIOXIDE + ICOSANOYL-COA + CO-A
438. ICOSANOYL-COA-SYNTHASE-RXN-(NADP): MALONYL-COA + STEAROYL-COA + 2 NADPH <=> CARBON-DIOXIDE + ICOSANOYL-COA + CO-A + 2 NADP
439. ICitEquiv: IsoCitrate <=> |threo-d(s)-iso-citrate|
440. IGPSYN-RXN: CARBOXYPHENYLAMINO-DEOXYRIBULOSE-P <=> INDOLE-3-GLYCEROL-P + CARBON-DIOXIDE
441. ILE_tx: x_ILE <=> ILE
442. IMIDPHOSDEHYD-RXN: D-ERYTHRO-IMIDAZOLE-GLYCEROL-P <=> IMIDAZOLE-ACETOL-P
443. IMP-DEHYDROG-RXN: IMP + NAD => XANTHOSINE-5-PHOSPHATE + NADH
444. IMPCYCLOHYDROLASE-RXN: IMP <=> PHOSPHORIBOSYL-FORMAMIDO-CARBOXAMIDE
445. INDOLE-3-ACETALDEHYDE-OXIDASE-RXN: 2 INDOLE_ACETALDEHYDE + OXYGEN-MOLECULE => HYDROGEN-PEROXIDE + 2 INDOLE_ACETATE_AUXIN
446. INORGPYROPHOSPHAT-RXN: PPI => 2 Pi
447. INOSINE-NUCLEOSIDASE-RXN: INOSINE => RIBOSE + HYPOXANTHINE
448. INOSINEKIN-RXN: INOSINE + ATP => IMP + ADP
449. IPPISOM-RXN: delta(3)-isopentenyl-pp => CPD-4211
450. ISOCIT-CLEAV-RXN: threo-d(s)-iso-citrate => SUC + GLYOX
451. ISOVALERYL-COA-FAD-RXN: ISOVALERYL-COA + FAD => 3-METHYL-CROTONYL-COA + FADH2
452. ISPH2-RXN-(NAD): NADH + HYDROXY-METHYL-BUTENYL-DIP <=> delta(3)-isopentenyl-pp + NAD
453. ISPH2-RXN-(NADP): NADPH + HYDROXY-METHYL-BUTENYL-DIP <=> delta(3)-isopentenyl-pp + NADP
454. IsoCitDH: NAD_mit + IsoCitrate <=> NADH_mit + CARBON-DIOXIDE + AlphaKG + 2 Proton_mit
455. KDO-8PPHOSPHAT-RXN: KDO-8P => KDO + Pi
456. KDO-8PSYNTH-RXN: PHOSPHO-ENOL-PYRUVATE + ARABINOSE-5P => Pi + KDO-8P
457. KDOTRANS-RXN: LIPID-IV-A + CMP-KDO => KDO-LIPID-IVA + CMP
458. KDOTRANS2-RXN: KDO-LIPID-IVA + CMP-KDO => KDO2-LIPID-IVA + CMP
459. KETOLACTOSE-RXN: 3-KETOLACTOSE => CPD-1242 + GLC
460. L-3-CYANOALANINE-SYNTHASE-RXN: CYS + HCN => HS + CPD-603
461. L-ALPHA-ALANINE_tx: x_ALA <=> L-ALPHA-ALANINE
462. L-ARABINOKINASE-RXN: L-ARABINOSE + ATP => CPD-1825 + ADP
463. L-ASCORBATE-OXIDASE-RXN: OXYGEN-MOLECULE + 2 ASCORBATE => 2 L-DEHYDRO-ASCORBATE
464. L-ASCORBATE-PEROXIDASE-RXN: HYDROGEN-PEROXIDE + ASCORBATE => L-DEHYDRO-ASCORBATE
465. L-ASPARTATE-OXID-RXN: L-ASPARTATE + OXYGEN-MOLECULE => HYDROGEN-PEROXIDE + IMINOASPARTATE
466. L-ASPARTATE-OXIDASE-RXN: L-ASPARTATE + OXYGEN-MOLECULE => OXALACETIC_ACID + HYDROGEN-PEROXIDE + AMMONIA
467. L-ASPARTATE_tx: x_ASP <=> L-ASPARTATE
468. L-GLN-FRUCT-6-P-AMINOTRANS-RXN: GLN + FRUCTOSE-6P => D-GLUCOSAMINE-6-P + GLT
469. L-LACTATE-DEHYDROGENASE-RXN: L-LACTATE + NAD => NADH + PYRUVATE
470. L-ORNITHINE_tx: x_ORN <=> L-ORNITHINE
471. LACCASE-RXN: 4 CATECHOL + OXYGEN-MOLECULE => 4 BENZOSEMIQUINONE
472. LACTALDDEHYDROG-RXN: LACTALD + NAD => L-LACTATE + NADH
473. LANOSTEROL-SYNTHASE-RXN: EPOXYSQUALENE <=> LANOSTEROL
474. LEUCPEL-RXN: 2-KETOGLUTARATE + OXYGEN-MOLECULE + LEUCOPELARGONIDIN-CMPD => PELARGONIDIN-CMPD + CARBON-DIOXIDE + SUC
475. LEU_tx: x_LEU <=> LEU
476. LIPIDADISACCHARIDESYNTH-RXN: BISOHMYR-GLUCOSAMINYL-1P + OH-MYRISTOYL => UDP + BISOHMYR-GLC
477. LIPIDXSYNTHESIS-RXN: OH-MYRISTOYL => BISOHMYR-GLUCOSAMINYL-1P + UMP
478. LIPOXYGENASE-RXN: OXYGEN-MOLECULE + LINOLEIC_ACID => 13-HYDROPEROXYOCTADECA-911-DIENOATE
479. LUMAZINESYN-RXN: AMINO-RIBOSYLAMINO-1H-3H-PYR-DIONE + DIHYDROXY-BUTANONE-P => DIMETHYL-D-RIBITYL-LUMAZINE + OXYGEN-MOLECULE + Pi
480. LYSDECARBOX-RXN: LYS => CADAVERINE + CARBON-DIOXIDE
481. LYS_tx: x_LYS <=> LYS
482. MALEYLACETOACETATE-ISOMERASE-RXN: 4-MALEYL-ACETOACETATE <=> 4-FUMARYL-ACETOACETATE
483. MALIC-NADP-RXN: NADP + MAL => NADPH + PYRUVATE + CARBON-DIOXIDE
484. MALONYL-COA-DECARBOXYLASE-RXN: MALONYL-COA => ACETYL-COA + CARBON-DIOXIDE
485. MALSYN-RXN: GLYOX + ACETYL-COA => CO-A + MAL
486. MALTODEXGLUCOSID-RXN: WATER + 1-4-alpha-D-Glucan => ALPHA-GLUCOSE
487. MANDELONITRILE-LYASE-RXN: MANDELONITRILE => HCN + BENZALDEHYDE
488. MANNPGUANYLTRANGDP-RXN: GDP + MANNOSE-1P <=> GDP-MANNOSE + Pi
489. MANNPISOM-RXN: MANNOSE-6P <=> FRUCTOSE-6P
490. MEPROPCOA-FAD-RXN: ISOBUTYRYL-COA + FAD => FADH2 + METHACRYLYL-COA
491. MERCAPYSTRANS-RXN: HCN + 3-MERCAPTO-PYRUVATE => PYRUVATE + HSCN
492. METHENYLTHFCYCLOHYDRO-RXN: 5,10-methenyl-thf <=> 10-FORMYL-THF
493. METHIONINE-GAMMA-LYASE-RXN: MET => 2-OXOBUTANOATE + CPD-7671 + AMMONIA
494. METHIONINE-S-METHYLTRANSFERASE-RXN: MET + S-ADENOSYLMETHIONINE <=> CPD-397 + ADENOSYL-HOMO-CYS
495. METHYLACETOACETYLCOATHIOL-RXN: CO-A + 2-METHYL-ACETO-ACETYL-COA => PROPIONYL-COA + ACETYL-COA
496. METHYLACYLYLCOA-HYDROXY-RXN: METHACRYLYL-COA <=> 3-HYDROXY-ISOBUTYRYL-COA
497. METHYLCROTONYL-COA-CARBOXYLASE-RXN: 3-METHYL-CROTONYL-COA + HCO3 + ATP <=> ADP + TRANS-3-METHYL-GLUTACONYL-COA + Pi
498. METHYLENETHFDEHYDROG-NADP-RXN: METHYLENE-THF + NADP => NADPH + 5,10-methenyl-thf
499. METHYLGLUTACONYL-COA-HYDRATASE-RXN: 3-HYDROXY-3-METHYL-GLUTARYL-COA <=> TRANS-3-METHYL-GLUTACONYL-COA
500. METHYLTHIOADENOSINE-NUCLEOSIDASE-RXN: 5-METHYLTHIOADENOSINE => CPD-560 + ADENINE
501. MET_tx: x_MET <=> MET
502. MEVALONATE-KINASE-RXN: MEVALONATE + ATP => CPD-499 + ADP
503. MMUM-RXN: CPD-397 + HOMO-CYS => 2 MET
504. MYO-INOSITOL-1-KINASE-RXN: MYO-INOSITOL + ATP => ADP + 1-L-MYO-INOSITOL-1-P
505. MYO-INOSITOL-1-PHOSPHATE-SYNTHASE-RXN: GLC-6-P <=> 1-L-MYO-INOSITOL-1-P
506. MYO-INOSITOL-OXYGENASE-RXN: OXYGEN-MOLECULE + MYO-INOSITOL <=> GLUCURONATE
507. MalDH: NAD_mit + Mal <=> OxalAc + Proton_mit + NADH_mit
508. MalEquiv: Mal <=> MAL
509. N-ACETYLGLUTPREDUCT-RXN: CPD-469 + NADP + Pi <=> NADPH + N-ACETYL-GLUTAMYL-P
510. N-ACETYLTRANSFER-RXN: GLT + ACETYL-COA => CO-A + ACETYL-GLU
511. N-CARBAMOYLPUTRESCINE-AMIDASE-RXN: CPD-597 <=> PUTRESCINE + AMMONIA + CARBON-DIOXIDE
512. NAD-KIN-RXN: ATP + NAD => NADP + ADP
513. NAD-SYNTH-NH3-RXN: ATP + DEAMIDO-NAD + AMMONIA => NAD + PPI + AMP
514. NADH-DEHYDROG-A-RXN: UBIQUINONE-8 + NADH <=> UBIQUINOL-8 + NAD
515. NADH-DEHYDROG-RXN: Ubiquinones + NADH => NAD + Ubiquinols
516. NADH-KINASE-RXN: NADH + ATP => NADPH + ADP
517. NADOxid: NADH => NAD
518. NADPPHOSPHAT-RXN: NADP => Pi + NAD
519. NADPYROPHOSPHAT-RXN: NAD => AMP + NICOTINAMIDE_NUCLEOTIDE
520. NAG1P-URIDYLTRANS-RXN: N-ACETYL-D-GLUCOSAMINE-1-P + UTP => PPI + UDP-N-ACETYL-D-GLUCOSAMINE
521. NAPHTHOATE-SYN-RXN: O-SUCCINYLBENZOYL-COA => CO-A + DIHYDROXYNAPHTHOATE
522. NARINGENIN-3-DIOXYGENASE-RXN: NARINGENIN-CMPD + 2-KETOGLUTARATE + OXYGEN-MOLECULE <=> DIHYDROKAEMPFEROL-CMPD + CARBON-DIOXIDE + SUC
523. NARINGENIN-CHALCONE-SYNTHASE-RXN: 3 MALONYL-COA + COUMARYL-COA => 4 CO-A + 3 CARBON-DIOXIDE + APIGENIN
524. NH3_tx: x_NH3 => AMMONIA
525. NICONUCADENYLYLTRAN-RXN: NICOTINATE_NUCLEOTIDE + ATP => PPI + DEAMIDO-NAD
526. NICOTINAMID-RXN: NIACINAMIDE => NIACINE + AMMONIA
527. NICOTINATEPRIBOSYLTRANS-RXN: PPI + NICOTINATE_NUCLEOTIDE => NIACINE + PRPP
528. NITRATE-REDUCTASE-(NADH)-RXN: NITRATE + NADH <=> NITRITE + NAD
529. NITRIC-OXIDE-SYNTHASE-RXN: NADPH + ARG + OXYGEN-MOLECULE => L-CITRULLINE + NITRIC-OXIDE + NADP
530. NMNNUCLEOSID-RXN: NICOTINAMIDE_NUCLEOTIDE => RIBOSE-5P + NIACINAMIDE
531. NO3_tx: x_NO3 => NITRATE
532. O-SUCCHOMOSERLYASE-RXN: CYS + O-SUCCINYL-L-HOMOSERINE => SUC + L-CYSTATHIONINE
533. O-SUCCINYLBENZOATE-COA-SYN-RXN: SUCCINYL-OH-CYCLOHEXADIENE-COOH => O-SUCCINYLBENZOATE
534. O2_tx: x_O2 => OXYGEN-MOLECULE
535. OAAEquiv: OxalAc <=> OXALACETIC_ACID
536. OCTADECANAL-DECARBONYLASE-RXN: CPD-55 => CARBON-MONOXIDE + HEPTADECANE-CPD
537. OHMETHYLBILANESYN-RXN: 4 PORPHOBILINOGEN => HYDROXYMETHYLBILANE + 4 AMMONIA
538. OHMETPYRKIN-RXN: HMP + ATP => AMINO-HYDROXYMETHYL-METHYL-PYR-P + ADP
539. ORNCARBAMTRANSFER-RXN: CARBAMOYL-P + L-ORNITHINE => Pi + L-CITRULLINE
540. ORNITHINE-GLU-AMINOTRANSFORASE-RXN: L-ORNITHINE + 2-KETOGLUTARATE <=> L-GLUTAMATE_GAMMA-SEMIALDEHYDE + GLT
541. OROPRIBTRANS-RXN: PPI + OROTIDINE-5-PHOSPHATE <=> OROTATE + PRPP
542. OROTPDECARB-RXN: OROTIDINE-5-PHOSPHATE => UMP + CARBON-DIOXIDE
543. P-PANTOCYSDECARB-RXN: R-4-PHOSPHOPANTOTHENOYL-L-CYSTEINE => CARBON-DIOXIDE + PANTETHEINE-P
544. P-PANTOCYSLIG-RXN: CYS + CTP + 4-P-PANTOTHENATE => PPI + R-4-PHOSPHOPANTOTHENOYL-L-CYSTEINE + CMP
545. PABASYN-RXN: CHORISMATE + GLN => 4-AMINO-4-DEOXYCHORISMATE + GLT
546. PANTEPADENYLYLTRAN-RXN: ATP + PANTETHEINE-P => PPI + DEPHOSPHO-COA
547. PANTOATE-BETA-ALANINE-LIG-RXN: L-PANTOATE + ATP + B-ALANINE => PPI + PANTOTHENATE + AMP
548. PANTOTHENATE-KIN-RXN: PANTOTHENATE + ATP => ADP + 4-P-PANTOTHENATE
549. PELUDP-RXN: UDP-GLUCOSE + PELARGONIDIN-CMPD => UDP + PELARGONIDIN-3-GLUCOSIDE-CMPD
550. PEPCARBOX-RXN: Pi + OXALACETIC_ACID => PHOSPHO-ENOL-PYRUVATE + CARBON-DIOXIDE
551. PEPCARBOXYKIN-RXN: OXALACETIC_ACID + ATP => PHOSPHO-ENOL-PYRUVATE + ADP + CARBON-DIOXIDE
552. PEPDEPHOS-RXN: PYRUVATE + ATP <=> PHOSPHO-ENOL-PYRUVATE + ADP
553. PGLUCISOM-RXN: GLC-6-P <=> FRUCTOSE-6P
554. PGLYCDEHYDROG-RXN: G3P + NAD <=> 3-P-HYDROXYPYRUVATE + NADH
555. PHEAMINOTRANS-RXN: PHENYL-PYRUVATE + GLT <=> PHE + 2-KETOGLUTARATE
556. PHENYLALANINE-AMMONIA-LYASE-RXN: PHE => CPD-674 + AMMONIA
557. PHE_tx: x_PHE <=> PHE
558. PHOSACETYLGLUCOSAMINEMUT-RXN: N-ACETYL-D-GLUCOSAMINE-1-P <=> N-ACETYL-D-GLUCOSAMINE-6-P
559. PHOSGLYPHOS-RXN: DPG + ADP => G3P + ATP
560. PHOSMANMUT-RXN: MANNOSE-1P <=> MANNOSE-6P
561. PHOSPHOGLUCMUT-RXN: GLC-1-P <=> ALPHA-GLC-6-P
562. PHOSPHOMEVALONATE-KINASE-RXN: CPD-499 + ATP => CPD-641 + ADP
563. PHOSPHORIBULOKINASE-RXN: RIBULOSE-5P + ATP => ADP + d-ribulose-1,5-p_{2}
564. PHOSPHORYL-RXN: 1-4-alpha-D-Glucan + Pi => GLC-1-P
565. PMPOXI-RXN: OXYGEN-MOLECULE + PYRIDOXAMINE-5P => PYRIDOXAL_PHOSPHATE + HYDROGEN-PEROXIDE + AMMONIA
566. PNKIN-RXN: ATP + PYRIDOXINE => PYRIDOXINE-5P + ADP
567. PNPOXI-RXN: OXYGEN-MOLECULE + PYRIDOXINE-5P => PYRIDOXAL_PHOSPHATE + HYDROGEN-PEROXIDE
568. POLYAMINE-OXIDASE-RXN: N1-ACETYLSPERMINE + OXYGEN-MOLECULE => CPD-568 + HYDROGEN-PEROXIDE + 3-AMINO-PROPANAL
569. PORPHOBILSYNTH-RXN: 2 5-AMINO-LEVULINATE => PORPHOBILINOGEN
570. PPENTOMUT-RXN: RIBOSE-1P <=> RIBOSE-5P
571. PRAISOM-RXN: N-(5-PHOSPHORIBOSYL)-ANTHRANILATE <=> CARBOXYPHENYLAMINO-DEOXYRIBULOSE-P
572. PREPHENATE-DEHYDROGENASE-(NADP+)-RXN: NADP + PREPHENATE => NADPH + P-HYDROXY-PHENYLPYRUVATE + CARBON-DIOXIDE
573. PREPHENATE-TRANSAMINE-RXN: PREPHENATE + GLT => CPD-659 + 2-KETOGLUTARATE
574. PREPHENATEDEHYDROG-RXN: PREPHENATE + NAD => NADH + CARBON-DIOXIDE + P-HYDROXY-PHENYLPYRUVATE
575. PRIBFAICARPISOM-RXN: PHOSPHORIBOSYL-FORMIMINO-AICAR-P <=> PHOSPHORIBULOSYL-FORMIMINO-AICAR-P
576. PROLINE-MULTI: NADPH + ATP + GLT => L-GLUTAMATE_GAMMA-SEMIALDEHYDE + NADP + ADP + Pi
577. PROPCOASYN-RXN: FADH2 + ACRYLYL-COA <=> PROPIONYL-COA + FAD
578. PROPIONATE--COA-LIGASE-RXN: PROPIONATE + ATP + CO-A => PROPIONYL-COA + PPI + AMP
579. PROTOCHLOROPHYLLIDE-REDUCTASE-RXN: NADP + CHLOROPHYLLIDE-A => NADPH + MONO-VINYL-PROTOCHLOROPHYLLIDE-A
580. PROTOHEMEFERROCHELAT-RXN: PROTOPORPHYRIN_IX + FE+2 => PROTOHEME
581. PROTOPORGENOXI-RXN: OXYGEN-MOLECULE + PROTOPORPHYRINOGEN => PROTOPORPHYRIN_IX
582. PRO_tx: x_PRO <=> PRO
583. PRPPAMIDOTRANS-RXN: 5-P-BETA-D-RIBOSYL-AMINE + PPI + GLT <=> GLN + PRPP